EC 2.4.1.121, indole-3-acetate beta-glucosyltransferase (SABIO-RK enzyme)
Other names: UDP-glucose:(indol-3-yl)acetate beta-D-glucosyltransferase; uridine diphosphoglucose-indoleacetate glucosyltransferase; UDPG-indol-3-ylacetyl glucosyl transferase; UDP-glucose:indol-3-ylacetate glucosyltransferase; indol-3-ylacetylglucose synthase; UDP-glucose:indol-3-ylacetate glucosyl-transferase; IAGlu synthase; IAA-glucose synthase; UDP-glucose:indole-3-acetate beta-D-glucosyltransferase
Class: Transferases > Glycosyltransferases > Hexosyltransferases

Reactions measured:
- UDPglucose + Indole-3-acetate <-> UDP + Indole-3-acetyl-beta-1-D-glucose
- UDPglucose + Indolebutyric acid <-> UDP + Indole butanoyl-beta-1-D-glucose
- UDPglucose + Indole propionic acid <-> UDP + Indole propanoyl-beta-1-D-glucose
- UDPglucose + Cinnamic acid <-> UDP + Cinnamoyl-beta-1-D-glucose